Possible Homo sapiens genes, matched automatically to the figure's text: SMAD2, SMAD3, SMAD7, SMAD4
Possible Mus musculus genes, matched automatically to the figure's text: Smad2, Smad3, Smad7, Smad4

Caption: The molecular mechanism of OM antifibrogenic effects.OM could attenuate HSCs activation induced by TGF-β1 in vitro by down-regulating the expression of miR-195 and up-regulating Smad7
Paper: Inhibitory effects of oxymatrine on hepatic stellate cells activation through TGF-β/miR-195/Smad signaling pathway. Li-Ying Song, et al. BMC Complement Altern Med. 2019;19:138. PMC6585021, F4
Pathway figure: The molecular mechanism of OM antifibrogenic effects.OM could attenuate HSCs activation induced by TGFB1 in vitro by down-regulating the expression of miR-195 and up-regulating Smad7
